mt-Co1 (MGI:MGI:102504)
GO-CAM causal activity model. Organism: Mus musculus.

Annotated activities:
- mt-Co1 has cytochrome-c oxidase activity [direct assay: PMID 18729827]
Other statements:
- mt-Co1 (located in mitochondrial inner membrane) [direct assay: PMID 16815968]
- mt-Co1 (located in mitochondrion) [high throughput direct assay: PMID 18614015]
- mt-Co1 (part of respiratory chain complex IV) [direct assay: PMID 24154540]